Delta-12-Prostaglandin J2 <=> 15-Deoxy-Delta12,14-PGJ2 + H2O
KEGG reaction R07067

Equation:
Delta-12-Prostaglandin J2 <=> 15-Deoxy-Delta12,14-PGJ2 + H2O

Compounds:
  H2O (C00001, H2O)
  Delta-12-Prostaglandin J2 (C05958, C20H30O4)
  15-Deoxy-Delta12,14-PGJ2 (C14717, C20H28O3)

Substrate-product pairs:
  Delta-12-Prostaglandin J2 / 15-Deoxy-Delta12,14-PGJ2 (RC01722)

Pathways:
  Arachidonic acid metabolism (map00590)
